Tubulin-acetyl-L-lysine (cpd28283) in ModelSEED biochemistry

formula C8H15N2O2R2, charge 1; SMILES *[NH2+][C@@H](CCCCNC(C)=O)C(*)=O

Synonyms: CPD3O-0; Histone-Acetyl-Lysine; N(6)-acetyl-L-lysine residue; N(epsilon)-acetyl-L-lysine residue; a [beta-tubulin]-N6-acetyl-L-lysine; a [histone]-N6-acetyl-L-lysine; a [protein]-N6-acetyl-L-lysine; an [alpha-tubulin]-N6-acetyl-L-lysine

MetaCyc Alpha-Tubulin-acetyl-L-lysine, Beta-Tubulin-acetyl-L-lysine, CPD3O-0; ChEBI 61930

Formed in:
- Acetyl-CoA + Tubulin-L-Lysine <=> CoA + H+ + Tubulin-acetyl-L-lysine (rxn27398, EC 2.3.1.108)
- Acetyl-CoA + BCCP-monomers <=> CoA + H+ + Tubulin-acetyl-L-lysine (rxn41832, EC 2.3.1.48)
- Acetyl-CoA + Protein-L-lysine <=> CoA + H+ + Tubulin-acetyl-L-lysine (rxn44612)
Consumed in:
- H2O + Tubulin-acetyl-L-lysine <=> Acetate + BCCP-monomers (rxn41256, EC 3.5.1.98)
- H2O + NAD + Tubulin-acetyl-L-lysine <=> Nicotinamide + Protein-L-lysine + O-Acetyl-ADP-ribose (rxn42685, EC 2.3.1.cc)
- NAD + Tubulin-acetyl-L-lysine <=> Nicotinamide + a [protein]-N6-[1,1-(5-adenosylyl-alpha-D-ribose-1,2-di-O-yl)ethyl]-L-lysine (rxn43425)
- H2O + NAD + Tubulin-acetyl-L-lysine <=> Nicotinamide + BCCP-monomers + O-Acetyl-ADP-ribose (rxn43637)
- H2O + Tubulin-acetyl-L-lysine <=> Acetate + Protein-L-lysine (rxn44115)
- H2O + O2 + Tubulin-acetyl-L-lysine <=> H2O2 + Acetamide + CPD-8649 (rxn44717)